SLC15A1 (Homo sapiens): relations recorded in Comparative Toxicogenomics Database
Gene-to-gene relations here were derived automatically, often by joining two papers through a shared chemical. They need not mean that one gene acts on the other.

SLC15A1 has its expression controlled by PPARA [PMID 19710929].
SLC15A1 has its state changed by BCHE [PMID 21147219, 30080993]; CA1 [PMID 21712612, 23720494]; CYP2A6 [PMID 10616189, 21147219]; EGF [PMID 1502195, 21712612]; HSPA1B [PMID 16513158, 21712612]; IFNA1 [PMID 16005709, 21712612]; IFNA13 [PMID 16005709, 21712612]; IFNG [PMID 19306086, 21712612]; IL1A [PMID 1502195, 9278552, 21712612]; IL1B [PMID 1502195, 21712612]; IL6 [PMID 16513158, 20471814, 21333594, 21712612]; LEP [PMID 10965932, 21712612]; MCOLN1 [PMID 20864526, 21712612]; MIR182 [PMID 21712612, 22045813]; MIR183 [PMID 21712612, 22045813]; MIR96 [PMID 21712612, 22045813]; NBDY [PMID 21712612, 23720494]; NGB [PMID 19154338, 21712612]; PPCDC [PMID 21712612, 23720494]; PSEN1 [PMID 21239495, 21712612]; SLC11A2 [PMID 19306086, 21712612]; SLC16A1 [PMID 17976262, 19239227, 21147219]; SLC22A6 [PMID 12388633, 21147219]; SLC22A9 [PMID 12388633, 21147219]; SLC30A1 [PMID 18615482, 21712612].
SLC15A1 has its state changed by SLC30A2 [PMID 17065149, 17126599, 17349999, 19494234, 19496757, 21712612]; SLC30A3 [PMID 17349999, 21712612]; SLC30A5 [PMID 17234632, 21712612]; SLC30A8 [PMID 16984975, 21712612]; SLC39A1 [PMID 11301334, 12888280, 14525987, 15322118, 17126599, 21712612 and 1 more]; SLC39A4 [PMID 12801924, 14709598, 15322118, 17126599, 17202136, 21712612]; SLC39A6 [PMID 12839489, 17126599, 18272141, 21712612]; SLC39A8 [PMID 18390834, 21712612]; TNF [PMID 7532385, 16513158, 19306086, 21712612]; TRPM7 [PMID 21712612, 30770447]; TRPV5 [PMID 21712612, 23968883]; TRPV6 [PMID 21146870, 21712612].
SLC15A1 is affected by 17beta-estradiol [PMID 20660070]; 3,3',5-triiodo-L-thyronine [PMID 26394120]; 5-fluorouracil [PMID 16253763]; AICA ribonucleotide [PMID 22108913]; Arsenic Trioxide [PMID 15761015]; EC 3.4.15.1 (peptidyl-dipeptidase A) inhibitor [PMID 25534429]; Lactic Acid [PMID 30851411]; MeIQx [PMID 20816883]; Moexipril [PMID 18713951]; N-Nitrosopyrrolidine [PMID 32234424]; O-methyleugenol [PMID 32234424]; Phe-Ser; Repaglinide [PMID 15846457]; Resveratrol [PMID 26394120]; Rosiglitazone [PMID 22108913]; Vanadium [PMID 19000753]; Zinc deficiency [PMID 14567632, 21712612]; aflatoxin B1 [PMID 20106945]; aspartame [PMID 15846457]; azathioprine [PMID 12806628]; benazepril [PMID 18713951]; benzo[a]pyrene [PMID 27901495, 32234424]; benzo[e]pyrene [PMID 30157460]; benzoic acid; cilazapril monohydrate [PMID 18713951].
SLC15A1 is affected by cyclosporin A [PMID 20106945]; fluvastatin [PMID 15846457]; fonofos [PMID 22847954]; fosinopril [PMID 18713951]; glycylsarcosine [PMID 20628632]; gold molecular entity [PMID 34973136]; ibuprofen; isotretinoin [PMID 20436886]; metformin [PMID 22108913]; methapyrilene [PMID 30157460]; paracetamol [PMID 29067470]; parathion [PMID 22847954]; perindopril [PMID 18713951]; pirinixic acid [PMID 16751172, 19710929]; progesterone [PMID 20660070]; quinapril hydrochloride [PMID 18713951]; quinaprilat [PMID 18713951]; ramipril [PMID 18713951]; rifampicin [PMID 27199754]; sirolimus [PMID 22108913]; spirapril [PMID 18713951]; terbufos [PMID 22847954]; trandolapril [PMID 18713951]; urethane [PMID 28818685]; valproic acid [PMID 25979313].
SLC15A1 is affected by zoledronic acid [PMID 24714768].